A compound

Properties
- Formula: C8H8O2
- Exact mass: 136.0524
- Mol weight: 136.15

The compound described above: Benzylformate
KEGG compound C05613

Cross-references
- CAS: 104-57-4
- PubChem: 7933
- ChEBI: 3057
- NIKKAJI: J53.979A
